NAD+ metabolism and its physiological function
NAD+ metabolism: pathophysiologic mechanisms and therapeutic potential. Na Xie, et al. Signal Transduct Target Ther. 2020;5:227. PMC7539288, F1

Overview of the NAD+ metabolism and its physiological function. Mammalian cells can synthesize NAD+ de novo from tryptophan by the kynurenine pathway or from NA by the Preiss‐Handler pathway, while most NAD+ is recycled via salvage pathways from nicotinamide (NAM), a by-production of NAD+-consuming reactions. NAD+ can be reduced into NADH in the metabolic processes, including glycolysis, fatty acid oxidation and the TCA cycle. NADH, in turn, drives the generation of ATP via OXPHOS, the production of lactic acid from pyruvate, and the desaturation of PUFAs. NADPH plays an essential role in antioxidant defense and regulates cellular signaling via NADPH oxidases (NOXs). Moreover, NAD+ is found to decorate various RNAs in different organisms as nucleotide analog and serves as an alternative adenylation donor for DNA ligation in NHEJ repair. NAD+ also acts as a co-substrate for a wide variety of enzymes, including PARPs, sirtuins, CD38/CD157 and SARM1, impacting metabolism, genomic stability, gene expression, inflammation, circadian rhythm and stress resistance. Using NAD+ as a co-substrate, both PARPs and sirtuins regulate their target molecules, generating NAM as a by-product. The CD38/CD157 and SARM1 also catalyze NAD+ to NAM, producing ADPR and cADPR. Abbreviations: IDOs, indoleamine 2,3-dioxygenase; QA, quinolinic acid; NAMN, nicotinate mononucleotide; QPRT, quinolinate phosphoribosyl-transferase; NAPRT, nicotinic acid phosphoribosyltransferase; NMNATs, nicotinamide mononucleotide adenylyl transferases; NADSYN, NAD synthase; NR, nicotinamide riboside; Trp, tryptophan; NADKs, NAD+ kinases; PARPs, poly (ADP-ribose) polymerases; NNT, nicotinamide nucleotide transhydrogenase; TDO, tryptophan 2,3-dioxygenase; SARM1, sterile alpha and TIR motif containing 1; NNMT, Nicotinamide N-methyltransferase; NMN, nicotinamide mononucleotide; PUFAs, polyunsaturated fatty acids; NAM, nicotinamide

Text mining of the figure suggests these Homo sapiens genes: ACMSD, QPRT, NNT, NAPRT, NAMPT, CD38, NNMT, SARM1
Text mining of the figure suggests these Mus musculus genes: Acmsd, Qprt, Nnt, Naprt, nr, Nampt, Cd38, Nnmt, Sarm1, ac
